Reaction: nitrite + 2 an oxidized ferredoxin [iron-sulfur] cluster + H2O = 2 a reduced ferredoxin [iron-sulfur] cluster + H(+) + nitric acid
Mass and charge balanced.

The same reaction in each source database:
- KEGG: Nitrite + H2O + 2 Oxidized ferredoxin <=> Nitrate + 2 Reduced ferredoxin

Names: nitrite:ferredoxin oxidoreductase; ferredoxin--nitrate reductase
EC numbers: 1.7.7.2 (ferredoxin--nitrate reductase)
Source identifiers: KEGG R00791
MetaNetX MNXR145767
